Fluorobenzoate degradation (pathway)

ModelSEED model template for Gram-positive bacteria, version 7. Each reaction is followed by the functional roles that bring it into a model.

ATP + CoA + 4-Chlorobenzoate => PPi + AMP + 4-Chlorobenzoyl-CoA (rxn02764; conditional)
NADP + Cl- + 4-Chlorobenzoyl-CoA <=> NADPH + 2,4-Dichlorobenzoyl-CoA (rxn03588; conditional)
ATP + CoA + 2,4-Dichlorobenzoate => PPi + AMP + 2,4-Dichlorobenzoyl-CoA (rxn03751; conditional)
NADH + O2 + H+ + 2-Chlorobenzoate => NAD + CO2 + Catechol + Cl- (rxn05924; conditional)
NADH + 2-Bromomaleylacetate <=> NAD + HBr + Maleylacetate (rxn07595; conditional)
NADH + O2 + H+ + 2-Fluorobenzoate => NAD + 2-Fluorocyclohexadiene-cis,cis-1,2-diol-1-carboxylate (rxn07889; conditional)
NADH + O2 + H+ + 2-Fluorobenzoate => NAD + 6-Fluorocyclohexadiene-cis,cis-1,2-diol-1-carboxylate (rxn07890; conditional)
NADH + O2 + H+ + Fluorobenzene => NAD + 4-Fluorocyclohexadiene-cis,cis-1,2-diol (rxn07892; conditional)
NAD + 4-Fluorocyclohexadiene-cis,cis-1,2-diol <=> NADH + H+ + 4-Fluorocatechol (rxn07894; conditional)
O2 + 4-Fluorocatechol => 2 H+ + 3-Fluoro-cis,cis-muconate (rxn07903; conditional)
H+ + 3-Fluoro-cis,cis-muconate <=> 4-Fluoromuconolactone (rxn07904; conditional)
H2O + 4-Fluoromuconolactone <=> 2 H+ + F- + Maleylacetate (rxn07909; conditional)
H2O + 4-Fluorobenzoyl-CoA <=> H+ + F- + 4-Hydroxybenzoyl-CoA (rxn07906; conditional)
ATP + CoA + 4-Fluorobenzoate => PPi + AMP + 4-Fluorobenzoyl-CoA (rxn07905; conditional)
NADH + O2 + H+ + Fluorobenzene => NAD + 1-Fluorocyclohexadiene-cis,cis-1,2-diol (rxn07893; conditional)
1-Fluorocyclohexadiene-cis,cis-1,2-diol <=> H+ + Catechol + F- (rxn07895; gapfilling)
NADH + O2 + H+ + 3-Fluorobenzoate => NAD + 3-Fluorocyclohexadiene-cis,cis-1,2-diol-1-carboxylate (rxn07896; conditional)
NAD + 3-Fluorocyclohexadiene-cis,cis-1,2-diol-1-carboxylate => NADH + CO2 + 3-Fluorocatechol (rxn07899; conditional)
O2 + 3-Fluorocatechol => 2 H+ + 2-Fluoro-cis,cis-muconate (rxn07902; conditional)
H+ + 2-Fluoro-cis,cis-muconate <=> 5-Fluoromuconolactone (rxn07907; conditional)
H2O + 5-Fluoromuconolactone <=> 2 H+ + F- + Maleylacetate (rxn07908; conditional)
NADH + O2 + H+ + 3-Fluorobenzoate => NAD + 5-Fluorocyclohexadiene-cis,cis-1,2-diol-1-carboxylate (rxn07897; conditional)
NAD + 5-Fluorocyclohexadiene-cis,cis-1,2-diol-1-carboxylate => NADH + CO2 + 4-Fluorocatechol (rxn07900; conditional)
NADH + O2 + H+ + 4-Fluorobenzoate => NAD + 4-Fluorocyclohexadiene-cis,cis-1,2-diol-1-carboxylate (rxn07898; conditional)
NAD + 4-Fluorocyclohexadiene-cis,cis-1,2-diol-1-carboxylate => NADH + CO2 + 4-Fluorocatechol (rxn07901; conditional)
2 H2O + Bromoxynil <=> NH3 + 3,5-Dibromo-4-hydroxybenzoate (rxn03021; conditional)
2 NADPH + O2 + 3 H+ + Bromoxynil => H2O + 2 NADP + HCN + 2,6-Dibromohydroquinone (rxn07593; conditional)
H2O + 4-Chlorobenzoyl-CoA <=> H+ + Cl- + 4-Hydroxybenzoyl-CoA (rxn06588; conditional)
H2O + Bromoxynil <=> 3,5-Dibromo-4-hydroxybenzamide (rxn07594; conditional)
H2O + 3,5-Dibromo-4-hydroxybenzamide <=> NH3 + 3,5-Dibromo-4-hydroxybenzoate (rxn07596; conditional)